Automatic matches of the figure's words to Homo sapiens gene names (unchecked): SUFU, GLI1, RHOA, ARHGEF17, SRF

Caption: Overview of Hedgehog signaling pathway in normal and basal cell carcinoma cells. (a) The Hedgehog signaling pathway is activated when Hedgehog binds the PATCHED (PATCH) receptor. This relieves the inhibition on SMO by PATCH. By sending signals through a series of interacting proteins, including suppressor of fused (SUFU), SMO activates the downstream GLI family of transcription factors. (b) In BCC cells, SMO activating mutations or PATCH loss of function mutations amplify GLI transcriptional activity and promote the constitutive activation of the Hedgehog signaling pathway. (c) Non-canonical activation of GLI-mediated transcription in vismodegib-resistant basal cell carcinoma cell. TGFβ and AP-1 signaling pathways promote ARHGEF17 expression that activates RHOA. By promoting actin polymerization, RHOA induces the translocation of MRTF in the nucleus and the formation of the MRTF-SRF complex that acts as a transcriptional cofactor for GLI to regulate a subset of target genes and to mediate resistance of the BCC cells to treatment. Created with BioRender.com, accessed on 20 August 2021.
Paper: Skin Cancers and the Contribution of Rho GTPase Signaling Networks to Their Progression. Alessandra Pecora, et al. Cancers (Basel). 2021 Sep;13(17):4362. PMC8431333, F5
Pathway figure: Skin Cancers and the Contribution of Rho GTPase Signaling Networks to Their Progression
